Pathway figure: Altered molecular mechanisms in FRDA affected neurons
Paper: Hereditary Ataxia: A Focus on Heme Metabolism and Fe-S Cluster Biogenesis. Deborah Chiabrando, et al. Int J Mol Sci. 2020 Jun;21(11):3760. PMC7312568, F2
Possible Homo sapiens genes, matched automatically to the figure's text: PDK1, MEF2A, MEF2C, MEF2D, MEF2B, ACTA1, ACTA2, ACTG1, ACTB, ACTC1, ACTG2, FES

Caption: Altered molecular mechanisms in FRDA affected neurons. Frataxin (FXN) deficiency in FRDA results in the degeneration of specific neuron types leading to the ataxia phenotype. Different hypotheses have been postulated regarding the pathophysiological mechanism at the basis of neurodegeneration. FXN is a mitochondrial protein involved in Fe-S clusters biogenesis and alterations in FXN activity results in mitochondria dysfunctions and iron accumulation. The presence of iron deposits in mitochondria has been observed in patient-derived samples; however, whether iron accumulation occurs in neurons is less clear. Iron might be toxic and cause cellular dysfunctions by mediating the catalysis of ROS via Fenton reaction. However, a ROS-independent mechanism of iron toxicity has also been proposed. In this model, neurodegeneration arises from increased sphingolipids synthesis and activation of PDK1/Mef2 pathway occurring upon iron accumulation. Independently of iron accumulation, FXN deficiency results in reduced activity of Fe-S cluster containing enzymes leading to alteration in metabolic flow (aconitase), energetic failure (ETC), and altered heme synthesis (FECH). Moreover, a role of FXN in the regulation of calcium homeostasis has been described and linked to failure of retrograde axonal transport along axons and autophagy deregulation. Aberrant autophagy levels have been also reported in other independent works. However, whether autophagy is a neurodegenerative mechanism or a defense mechanism still need to be clarified. Finally, FXN deficiency may control actin dynamics and the growth cone of neurons. All hypotheses have been well described. However, which of them is the primary event triggering the neurological phenotype in FRDA is still unknown.
